Reaction: UDP (MNXM1102128) + beta-D-Gal-(1->3)-alpha-D-GlcNAc-diphospho-ditrans,octacis-undecaprenol (MNXM1368184) + H(+) (MNXM1) = UDP-alpha-D-galactose (MNXM1104754) + N-Acetyl-D-glucosaminyldiphosphoundecaprenol (MNXM1363752)
Mass and charge balanced.

The same reaction in each source database:
- KEGG: UDP-alpha-D-galactose + N-Acetyl-D-glucosaminyldiphosphoundecaprenol <=> UDP + beta-D-Gal-(1->3)-alpha-D-GlcNAc-diphospho-ditrans,octacis-undecaprenol

Names: UDP-alpha-D-galactose:N-acetyl-alpha-D-glucosaminyl-diphospho-ditrans,octacis-undecaprenol 3-beta-galactosyltransferase; UDP-Gal:alpha-D-GlcNAc-diphosphoundecaprenol beta-1,3-galactosyltransferase
EC numbers: 2.4.1.303 (UDP-Gal:alpha-D-GlcNAc-diphosphoundecaprenol beta-1,3-galactosyltransferase)
Source identifiers: KEGG R10432
MetaNetX MNXR196356
